MAP2K3 (Homo sapiens): relations recorded in NCI Pathway Interaction Database
The pairs below are inferred automatically from reactions and complexes. Any citations are for those, not for the pair itself.

MAP2K3 has its phosphorylation controlled by MAP3K10 [PMID 8663074, 8974401, 9639556, 9712898, 9786855, 11704645 and 3 more].